Pathway figure: Bioinformatic reconstruction of the L
Paper: A cryptic plastid and a novel mitochondrial plasmid in Leucomyxa plasmidifera gen. and sp. nov. (Ochrophyta) push the frontiers of organellar biology. Dovilė Barcytė, et al. Open Biol. 2024 Oct;14(10). PMC11528492, F5
Possible Homo sapiens genes, matched automatically to the figure's text: C5, MT-TA, FLT4, CS, TRO, HPD, UGP2, PAH

Caption: Bioinformatic reconstruction of the L. plasmidifera plastid and its main metabolic pathways. The reconstruction is based on the data presented in electronic supplementary material, table S5. For simplicity, all the putative plastid-localized reactions are shown such as to taking place in the plastid stroma, but it is likely that some of them (e.g. the haem synthesis pathway, see main text) occur in the periplastidial space (between the second and third plastid envelope membrane). The pathways are distinguished by different colours of the intermediates and final products. Arrows with solid lines indicate a chemical transformation (reaction), with the respective enzymes catalysing the reaction indicated in ovals adjacent to the arrows (for the meaning of the abbreviations used see below). The crossed arrows in grey (to tryptophan, phenylalanine & tyrosine, galactolipids and cysteine) highlights the apparent lack of these common plastidial biosynthetic branches in L. plasmidifera, whereas the dotted arrow with a question mark leading from 5,10-methylene-THF to 10-formyl-THF indicates that the metabolic link is expected but could not be reconstructed by our analyses. The green question mark at the synthesis of formylmethionyl-tRNA indicates that the process is expected to take place in the L. plasmidifera plastid but not directly supported by results of localization predictions for the respective enzyme (FMT). Arrows with dashed lines indicate transport of the particular compound between cellular compartments (for simplicity, the presumed import of diacylglycerol for SQDG biosynthesis from the ER is not illustrated). The complexes of the molecular machinery for the import of nuclear genome-encoded proteins into the plastid that have at least some of their subunits discernible in the transcriptome data from L. plasmidifera, are illustrated in association with the respective membrane bounding the plastid (SEC61, protein translocon at the ER; SELMA, translocon in the periplastidial membrane; TOC, translocon of the outer envelope membrane; TIC, translocon of the inner envelope membrane). Enzyme abbreviations are as follows. Haem synthesis—HemA, glutamyl tRNA reductase; HemL, glutamate-1-semialdehyde 2,1-aminomutase; HemB, porphobilinogen synthase; HemC, hydroxymethylbilane synthase; HemD, uroporphyrinogen III synthase; HemE, uroporphyrinogen decarboxylase; HemF, coproporphyrinogen III oxidase; HemY, protoporphyrinogen/coproporphyrinogen III oxidase; HemH, protoporphyrin/coproporphyrin ferrochelatase. Tocotrienol synthesis—PAH, phenylalanine-4-hydroxylase; TAT, tyrosine aminotransferase; HPD, 4-hydroxyphenylpyruvate dioxygenase; VTE2, homogentisate phytyltransferase/homogentisate geranylgeranyltransferase; VTE1, tocopherol cyclase; VTE3, MPBQ/MSBQ methytransferase. SQDG (sulphoquinovosyldiacylglycerol) synthesis—UGP2, UTP-glucose-1-phosphate uridylyltransferase; USP, UDP-sugar pyrophosphorylase; PHD1, plastid type UDP-glucose epimerase; PAPSS, 3'-phosphoadenosine 5'-phosphosulfate synthase; CysC, adenylylsulfate kinase; CysH, PAPS reductase; Trx, thioredoxin; TRR, thioredoxin reductase; SQD1, UDP-sulfoquinovose synthase; SQD2, sulfoquinovosyltransferase. Shikimate pathway—DAHP, 3-deoxy-D-arabino-heptulosonate 7-phosphate synthetase; DHQS, 3-dehydroquinate synthase; DHQD, 3-dehydroquinate dehydratase; SDH, shikimate dehydrogenase; SK, shikimate kinase); EPSP, 5-enolpyruvylshikimate-3-phosphate synthetase; CS, chorismate synthase. Folate synthesis—ADCS, 4-amino-4-deoxychorismate synthase; ADCL, 4-amino-4-deoxychorismate lyase; DHPS, dihydropteroate synthase (the activity conferred by the protein FolKP, which may in fact localize to the mitochondrion in L. plasmidifera), DHFS, dihydrofolate synthase (the activity conferred by the protein FolC1). Folate-based one-carbon metabolism—SHMT, serine hydroxymethyltransferase; FMT, methionyl tRNA formyltransferase. GluRS, glutamyl tRNA synthetase; MetRS, methionyl tRNA synthetase. Protein sequences corresponding to the enzymes and additional details are provided in electronic supplementary material, table S5
